Ortholog: SHO1 osmosensor
KEGG ortholog K11246
Symbol: SHO1

## Pathways
  MAPK signaling pathway - yeast (map04011)

## Genes in model organisms
  Saccharomyces cerevisiae (budding yeast): SHO1

## Cross-references
  GO: 0005034

## References
  Zarrinpar A et al. Sho1 and Pbs2 act as coscaffolds linking components in the yeast high osmolarity MAP kinase pathway. Mol Cell 14:825-32 (2004) PMID:15200959
  Tatebayashi K et al. Adaptor functions of Cdc42, Ste50, and Sho1 in the yeast osmoregulatory HOG MAPK pathway. EMBO J 25:3033-44 (2006) PMID:16778768
